MNXR198959: 5,6-Dihydrothymine:NADP+ oxidoreductase

Reaction: Thymine + H(+) + NADPH = 5,6-dihydrothymine + NADP(+)
Mass and charge balanced.
EC numbers: 1.3.1.2 (dihydropyrimidine dehydrogenase (NADP(+)))

The same reaction in each source database:
- ModelSEED rxn01028 (5,6-Dihydrothymine:NADP+ oxidoreductase; R01415): NADP + Dihydrothymine = NADPH + H+ + Thymine
- ModelSEED rxn37706 (RXN-11209.d; 5,6-Dihydrothymine:NADP+ oxidoreductase): NADP + Dihydrothymine = NADPH + H+ + Thymine
